Text mining of the figure suggests these Homo sapiens genes: TNFSF14, RUNX2

Caption: The effect of water deficit on ABA metabolism. The color in each box next to the enzyme name represents the ratio of the log2 of the transcript abundance of WD/WW. The upper set of boxes is for Cabernet Sauvignon and the lower set is for Chardonnay at various times pre- or post-véraison as indicated by the key. Heatmaps of the time series represent changes in gene expression levels as indicated by the color legend above. The high and low light arrows show the direction of the pathway under each condition, respectively. a) BHASE (β-carotene hydroxylase), 1617541_s_at; b) ABA1 (zeaxanthin epoxidase), 1606913_at; c) NPQ1 (violaxanthin de-epoxidase), 1615888_at; d) CCD1 (9,10 [9',10']carotenoid cleavage dioxygenase), 1610743_s_at; e) NCED (nine-cis-epoxycarotenoid dioxygenase), 1607029_at; f) NCED, 1610455_at; g) NCED, 1608022_at; h) ABA2 (xanthoxin dehydrogenase), 1606686_at; i) ABAHASE ((+)-abscisic acid 8'-hydroxylase), 1621989_at; j) UGT (UDP-glucose glucosyltransferase), 1621418_at; k) UGT, 1621051_at; l) UGT, 1615714_at; m) 1618155_at; n) BGL1 (β-glucosidase), 1622281_at; o) BGL1, 1608202_at; p) BGL1, 1620808_at; q) BGL1, 1620679_at.
Paper: Water deficit alters differentially metabolic pathways affecting important flavor and quality traits in grape berries of Cabernet Sauvignon and Chardonnay. Laurent G Deluc, et al. BMC Genomics. 2009;10:212-212. PMC2701440, Figure 4
Pathway figure: The effect of water deficit on ABA metabolism
